Cln8: innate immunity interactions
Curated in InnateDB. Organism: Mus musculus.

- Cln8 interacts with Irf8 (physical association; Cln8 dna). chromatin immunoprecipitation array, macrophage, ascites, PMID 21731497